EC 2.1.1.372: [histone H4]-lysine20 N-trimethyltransferase (BRENDA)
Reaction: 3 S-adenosyl-L-methionine + a [histone H4]-L-lysine20 = 3 S-adenosyl-L-homocysteine + a [histone H4]-N6,N6,N6-trimethyl-L-lysine20
Class: Transferases > Transferring one-carbon groups > Methyltransferases
Synonyms: NSD3, SET9
BRENDA pathways: carnitine metabolism
KEGG pathways: Lysine degradation

Sanders, S.L.; Portoso, M.; Mata, J.; Bahler, J.; Allshire, R.C.; Kouzarides, T. Methylation of histone H4 lysine 20 controls recruitment of Crb2 to sites of DNA damage (2004), Cell, 119, 603-614 .
Organisms: Schizosaccharomyces pombe, Schizosaccharomyces pombe 972
Protein: set9 (Q9USK2) [Schizosaccharomyces pombe, Schizosaccharomyces pombe 972]
Substrates and products: adenosyl-L-methionine + [histone H4]-N6,N6-dimethyl-L-lysine20 -> adenosyl-L-homocysteine + [histone H4]-N6,N6,N6-trimethyl-L-lysine20 [Schizosaccharomyces pombe, Schizosaccharomyces pombe 972]; S-adenosyl-L-methionine + [histone H4]-L-lysine20 -> S-adenosyl-L-homocysteine + [histone H4]-N6-methyl-L-lysine20 [Schizosaccharomyces pombe, Schizosaccharomyces pombe 972]; S-adenosyl-L-methionine + [histone H4]-N6-methyl-L-lysine20 -> S-adenosyl-L-homocysteine + [histone H4]-N6,N6-dimethyl-L-lysine20 [Schizosaccharomyces pombe, Schizosaccharomyces pombe 972]
Function: physiological function (Set9 is responsible for histone H4K20 methylation in Schizosaccharomyces pombe. H4K20 methylation does not have any apparent role in the regulation of gene expression or heterochromatin function but the modification has a role in DNA damage response. Loss of Set9 activity or mutation of H4K20 markedly impairs cell survival after genotoxic challenge and compromises the ability of cells to maintain checkpoint mediated cell cycle arrest) [Schizosaccharomyces pombe]
Names used: SET9 [Schizosaccharomyces pombe]

Morishita, M.; Mevius, D.; Di Luccio, E. In vitro histone lysine methylation by NSD1, NSD2/MMSET/WHSC1 and NSD3/WHSC1L (2014), BMC Struct. Biol., 14, 25 .
Organisms: Homo sapiens
Protein: NSD3 (Q9BZ95)
Substrates and products: enzyme shows versatility in substrate recognition. In a pan-methylation assay of histone H3, H3K4me3 and H3K27me3 species are preferably detected rather than me1 and me2 species, and H3K79-me1 and -me2 species are favored against me3 species. NSD3 shows significant di-/tri-methylation of histone H4K20; products: (not stated)
Crystal structure: molecular modelling of the open-and-closed conformation of the catalytic domain
Cloning: expression of the C-terminal domain in Escherichia coli
Names used: NSD3